Pyrimidine Catabolism in Homo sapiens
Subsystem of Chang2010_Reduced_Kidney_FBA (BioModels MODEL1011080004), a genome-scale metabolic model of Homo sapiens. It holds 1 reaction.

reaction | equation | compartment | EC | gene rule | PMID
2-deoxy-D-ribose1-phosphatephosphorylase | 2-Deoxy-D-ribose 1-phosphate + H2O → Deoxyribose + Phosphate | cytoplasm | - | - | -